Curated chemical-gene interactions, Comparative Toxicogenomics Database (part 4 of 72)
Organism: Homo sapiens

- RAC1 protein affects the reaction [the compound results in increased phosphorylation of AKT1 protein] (PMID 31018152)
- setanaxib inhibits the reaction [the compound results in increased expression of AKT1 mRNA] (PMID 34708887)
- setanaxib inhibits the reaction [the compound results in increased phosphorylation of AKT1 protein] (PMID 34708887)
- TXN protein promotes the reaction [the compound results in increased phosphorylation of AKT1 protein] (PMID 16298680)
- [Air Pollutants results in increased abundance of the compound] which results in increased expression of AKT1S1 mRNA (PMID 37586242)
- [Air Pollutants results in increased abundance of the compound] which results in decreased methylation of AKT2 gene (PMID 36442402)
- [Air Pollutants results in increased abundance of the compound] which results in increased expression of AKT2 mRNA (PMID 36442402)
- [Air Pollutants results in increased abundance of the compound] which results in decreased methylation of AKT3 gene (PMID 36442402)
- [Air Pollutants results in increased abundance of the compound] which results in increased expression of AKT3 mRNA (PMID 36442402)
- [Vehicle Emissions results in increased abundance of the compound] which affects the expression of AKT3 mRNA (PMID 36877189)
- [Air Pollutants results in increased abundance of the compound] which results in decreased expression of ALAS1 mRNA (PMID 37586242)
- [Air Pollutants results in increased abundance of the compound] which results in increased expression of ALAS1 mRNA (PMID 38156290)
- [Air Pollutants results in increased abundance of the compound] which results in increased expression of ALAS2 mRNA (PMID 38200189)
- [ALB protein co-treated with the compound] results in increased expression of CCL11 mRNA (PMID 30953400)
- [ALB protein co-treated with the compound] results in increased expression of CCL24 mRNA (PMID 30953400)
- [ALB protein co-treated with the compound] results in increased expression of MUC5AC mRNA (PMID 30953400)
- [ALB protein co-treated with the compound] results in increased expression of MUC5AC protein (PMID 30953400)
- [ALB protein co-treated with the compound] results in increased susceptibility to Acetylcholine (PMID 30953400)
- ALB protein promotes the reaction [the compound results in increased susceptibility to Acetylcholine] (PMID 30953400)
- [the compound co-treated with ALB protein] results in increased expression of IL6 protein (PMID 24161433)
- [[Vehicle Emissions results in decreased abundance of the compound] which co-treated with Allergens] results in decreased expression of ALB mRNA (PMID 38851342)
- [[Vehicle Emissions results in decreased abundance of the compound] which co-treated with Allergens] results in increased expression of ALB mRNA (PMID 38851342)
- [Air Pollutants results in increased abundance of the compound analog] which results in decreased expression of ALCAM mRNA (PMID 38156290)
- [Air Pollutants results in increased abundance of the compound] which results in decreased expression of ALCAM mRNA (PMID 38156290)
- [Vehicle Emissions results in increased abundance of the compound] which results in decreased expression of ALDH16A1 mRNA (PMID 36877189)
- [Air Pollutants results in increased abundance of the compound analog] which results in increased expression of ALDH1A3 mRNA (PMID 38156290)
- [Air Pollutants results in increased abundance of the compound] which results in increased expression of ALDH1A3 mRNA (PMID 38156290)
- [[Gasoline co-treated with 1-Butanol] results in increased abundance of [the compound co-treated with Polycyclic Aromatic Hydrocarbons]] which results in increased expression of ALDH1A3 mRNA (PMID 29432896)
- [Gasoline results in increased abundance of [the compound co-treated with Polycyclic Aromatic Hydrocarbons]] which results in increased expression of ALDH1A3 mRNA (PMID 29432896)
- [Vehicle Emissions results in increased abundance of the compound] which results in increased expression of ALDH1A3 mRNA (PMID 38156290)
- [Air Pollutants results in increased abundance of the compound analog] which results in increased expression of ALDH1L2 mRNA (PMID 38156290)
- [Air Pollutants results in increased abundance of the compound] which results in increased expression of ALDH1L2 mRNA (PMID 38156290)
- [[Gasoline co-treated with isobutyl alcohol] results in increased abundance of [the compound co-treated with Polycyclic Aromatic Hydrocarbons]] which results in increased expression of ALDH1L2 mRNA (PMID 29432896)
- 2-methyl-2H-pyrazole-3-carboxylic acid (2-methyl-4-o-tolylazophenyl)amide inhibits the reaction [the compound results in increased expression of ALDH3A1 mRNA] (PMID 28655636)
- [Air Pollutants results in increased abundance of the compound] which affects the expression of ALDH3A1 mRNA (PMID 38156290)
- [Air Pollutants results in increased abundance of the compound] which results in increased expression of ALDH3A1 mRNA (PMID 37586242)
- [[Gasoline co-treated with 1-Butanol] results in increased abundance of [the compound co-treated with Polycyclic Aromatic Hydrocarbons]] which results in increased expression of ALDH3A1 mRNA (PMID 29432896)
- [[Gasoline co-treated with Ethanol] results in increased abundance of [the compound co-treated with Polycyclic Aromatic Hydrocarbons]] which results in increased expression of ALDH3A1 mRNA (PMID 29432896)
- [Gasoline results in increased abundance of [the compound co-treated with Polycyclic Aromatic Hydrocarbons]] which results in increased expression of ALDH3A1 mRNA (PMID 29432896)
- [Vehicle Emissions results in increased abundance of the compound] which results in decreased expression of ALDH3A1 mRNA (PMID 36877189)
- [Vehicle Emissions results in increased abundance of the compound] which results in increased expression of ALDH3A1 mRNA (PMID 38156290)
- [[Gasoline co-treated with 1-Butanol] results in increased abundance of [the compound co-treated with Polycyclic Aromatic Hydrocarbons]] which results in increased expression of ALDH3A2 mRNA (PMID 29432896)
- [Vehicle Emissions results in increased abundance of the compound] which results in decreased expression of ALDH3A2 mRNA (PMID 36877189)
- [Air Pollutants results in increased abundance of the compound analog] which results in decreased expression of ALDH3B1 mRNA (PMID 38156290)
- [Air Pollutants results in increased abundance of the compound] which results in decreased expression of ALDH3B1 mRNA (PMID 38156290)
- [Air Pollutants results in increased abundance of the compound] which results in decreased expression of ALDH3B2 mRNA (PMID 38156290)
- [Air Pollutants results in increased abundance of the compound] which results in increased expression of ALDH3B2 mRNA (PMID 37586242)
- [Air Pollutants results in increased abundance of the compound] which results in decreased expression of ALDH4A1 mRNA (PMID 38156290)
- [[Gasoline co-treated with isobutyl alcohol] results in increased abundance of [the compound co-treated with Polycyclic Aromatic Hydrocarbons]] which results in decreased expression of ALDH7A1 mRNA (PMID 29432896)
- [Vehicle Emissions results in increased abundance of the compound] which affects the expression of ALDH7A1 mRNA (PMID 36877189)
- [Air Pollutants results in increased abundance of the compound] which results in decreased expression of ALDH9A1 mRNA (PMID 37586242)
- [[Gasoline co-treated with isobutyl alcohol] results in increased abundance of [the compound co-treated with Polycyclic Aromatic Hydrocarbons]] which results in decreased expression of ALDH9A1 mRNA (PMID 29432896)
- [[Gasoline co-treated with 1-Butanol] results in increased abundance of [the compound co-treated with Polycyclic Aromatic Hydrocarbons]] which results in increased expression of ALDOA mRNA (PMID 29432896)
- [[Gasoline co-treated with Ethanol] results in increased abundance of [the compound co-treated with Polycyclic Aromatic Hydrocarbons]] which results in increased expression of ALDOA mRNA (PMID 29432896)
- [Air Pollutants results in increased abundance of the compound] which results in decreased expression of ALDOC mRNA (PMID 38156290)
- [[Gasoline co-treated with 1-Butanol] results in increased abundance of [the compound co-treated with Polycyclic Aromatic Hydrocarbons]] which results in decreased expression of ALDOC mRNA (PMID 29432896)
- [[Gasoline co-treated with isobutyl alcohol] results in increased abundance of [the compound co-treated with Polycyclic Aromatic Hydrocarbons]] which results in decreased expression of ALDOC mRNA (PMID 29432896)
- [Gasoline results in increased abundance of [the compound co-treated with Polycyclic Aromatic Hydrocarbons]] which results in decreased expression of ALDOC mRNA (PMID 29432896)
- [Air Pollutants results in increased abundance of the compound analog] which results in decreased expression of ALG12 mRNA (PMID 38156290)
- [Air Pollutants results in increased abundance of the compound] which results in decreased expression of ALG12 mRNA (PMID 38156290)
- [Air Pollutants results in increased abundance of the compound] which results in increased expression of ALG12 mRNA (PMID 37586242)
- [Air Pollutants results in increased abundance of the compound] which results in decreased expression of ALG13 mRNA (PMID 37586242)
- [Air Pollutants results in increased abundance of the compound] which results in increased expression of ALG2 mRNA (PMID 38156290)
- [Air Pollutants results in increased abundance of the compound] which results in decreased expression of ALG5 mRNA (PMID 37586242)
- [Vehicle Emissions results in increased abundance of the compound] which results in decreased expression of ALG5 mRNA (PMID 36877189)
- [Air Pollutants results in increased abundance of the compound] which results in decreased expression of ALG6 mRNA (PMID 37586242)
- [[Gasoline co-treated with Ethanol] results in increased abundance of [the compound co-treated with Polycyclic Aromatic Hydrocarbons]] which results in decreased expression of ALG6 mRNA (PMID 29432896)
- [Air Pollutants results in increased abundance of the compound] which results in decreased expression of ALG8 mRNA (PMID 37586242)
- [Air Pollutants results in increased abundance of the compound] which results in decreased expression of ALG9 mRNA (PMID 37586242)
- [Vehicle Emissions results in increased abundance of the compound] which results in increased expression of ALG9 mRNA (PMID 36877189)
- [Air Pollutants results in increased abundance of the compound] which results in decreased expression of ALKBH1 mRNA (PMID 37586242)
- [Air Pollutants results in increased abundance of the compound analog] which results in decreased expression of ALKBH7 mRNA (PMID 38156290)
- [Air Pollutants results in increased abundance of the compound] which results in decreased expression of ALKBH7 mRNA (PMID 38156290)
- [Air Pollutants results in increased abundance of the compound] which results in decreased expression of ALKBH8 mRNA (PMID 37586242)
- [Air Pollutants results in increased abundance of the compound] which results in decreased expression of ALMS1 mRNA (PMID 37586242)
- [Air Pollutants results in increased abundance of the compound] which results in decreased expression of ALOX5AP mRNA (PMID 26382838)
- [Air Pollutants results in increased abundance of the compound analog] which results in increased expression of ALOXE3 mRNA (PMID 38156290)
- [Air Pollutants results in increased abundance of the compound] which results in increased expression of ALOXE3 mRNA (PMID 38156290)
- [Air Pollutants results in increased abundance of the compound] which results in increased expression of ALPI mRNA (PMID 37586242)
- [Air Pollutants results in increased abundance of the compound] which results in decreased expression of ALPK2 mRNA (PMID 37586242)
- [Air Pollutants results in increased abundance of the compound] which results in increased expression of ALPL mRNA (PMID 37586242)
- [Air Pollutants results in increased abundance of the compound] which results in increased expression of ALX4 mRNA (PMID 37586242)
- [[Gasoline co-treated with 1-Butanol] results in increased abundance of [the compound co-treated with Polycyclic Aromatic Hydrocarbons]] which results in decreased expression of AMD1 mRNA (PMID 29432896)
- [Air Pollutants results in increased abundance of the compound analog] which results in increased expression of AMIGO2 mRNA (PMID 38156290)
- [Air Pollutants results in increased abundance of the compound] which results in decreased expression of AMIGO2 mRNA (PMID 32487172, 37586242)
- [Air Pollutants results in increased abundance of the compound] which results in increased expression of AMIGO2 mRNA (PMID 38156290)
- [Air Pollutants results in increased abundance of the compound] which results in decreased expression of AMMECR1L mRNA (PMID 37586242)
- [Vehicle Emissions results in increased abundance of the compound] which results in increased expression of AMMECR1L mRNA (PMID 36877189)
- [Air Pollutants results in increased abundance of the compound analog] which results in increased expression of AMN1 mRNA (PMID 38156290)
- [Air Pollutants results in increased abundance of the compound] which results in decreased expression of AMN1 mRNA (PMID 37586242)
- [Air Pollutants results in increased abundance of the compound] which results in increased expression of AMN1 mRNA (PMID 38156290)
- [Air Pollutants results in increased abundance of the compound analog] which results in decreased expression of AMOT mRNA (PMID 38156290)
- [Air Pollutants results in increased abundance of the compound] which results in decreased expression of AMOT mRNA (PMID 38156290)
- [Air Pollutants results in increased abundance of the compound] which results in decreased expression of AMOTL2 mRNA (PMID 38156290)
- [Air Pollutants results in increased abundance of the compound analog] which results in increased expression of AMPD3 mRNA (PMID 38156290)
- [Air Pollutants results in increased abundance of the compound] which results in increased expression of AMPD3 mRNA (PMID 38156290)
- [Air Pollutants results in increased abundance of the compound] which results in decreased expression of AMPH mRNA (PMID 37586242)
- [[Gasoline co-treated with 1-Butanol] results in increased abundance of [the compound co-treated with Polycyclic Aromatic Hydrocarbons]] which results in decreased expression of AMY1B mRNA (PMID 29432896)
- [[Gasoline co-treated with Ethanol] results in increased abundance of [the compound co-treated with Polycyclic Aromatic Hydrocarbons]] which results in decreased expression of AMY1B mRNA (PMID 29432896)
- [Gasoline results in increased abundance of [the compound co-treated with Polycyclic Aromatic Hydrocarbons]] which results in decreased expression of AMY1B mRNA (PMID 29432896)
- [Air Pollutants results in increased abundance of the compound] which results in increased expression of AMY2B mRNA (PMID 38156290)
- [Air Pollutants results in increased abundance of the compound] which results in decreased expression of AMZ2 mRNA (PMID 37586242)
- [Vehicle Emissions results in increased abundance of the compound] which results in increased expression of AMZ2 mRNA (PMID 36877189)
- [[Gasoline co-treated with 1-Butanol] results in increased abundance of [the compound co-treated with Polycyclic Aromatic Hydrocarbons]] which results in decreased expression of ANAPC1 mRNA (PMID 29432896)
- [Air Pollutants results in increased abundance of the compound] which results in decreased expression of ANAPC10 mRNA (PMID 37586242)
- [Air Pollutants results in increased abundance of the compound] which results in increased expression of ANAPC10 mRNA (PMID 38156290)
- [Vehicle Emissions results in increased abundance of the compound] which results in decreased expression of ANAPC11 mRNA (PMID 36877189)
- [Air Pollutants results in increased abundance of the compound] which results in decreased expression of ANAPC13 mRNA (PMID 37586242)
- [Air Pollutants results in increased abundance of the compound] which results in decreased expression of ANAPC15 mRNA (PMID 38156290)
- [Air Pollutants results in increased abundance of the compound] which results in decreased expression of ANAPC4 mRNA (PMID 37586242)
- [[Gasoline co-treated with 1-Butanol] results in increased abundance of [the compound co-treated with Polycyclic Aromatic Hydrocarbons]] which results in increased expression of ANAPC5 mRNA (PMID 29432896)
- [Air Pollutants results in increased abundance of the compound analog] which results in decreased expression of ANG mRNA (PMID 38156290)
- [Air Pollutants results in increased abundance of the compound] which results in decreased expression of ANG mRNA (PMID 38156290)
- [Air Pollutants results in increased abundance of the compound analog] which results in decreased expression of ANGPT1 mRNA (PMID 38156290)
- [Air Pollutants results in increased abundance of the compound] which results in decreased expression of ANGPT1 mRNA (PMID 37586242, 38156290)
- [Vehicle Emissions results in increased abundance of the compound] which results in increased expression of ANGPT2 mRNA (PMID 36877189)
- 2-methyl-2H-pyrazole-3-carboxylic acid (2-methyl-4-o-tolylazophenyl)amide inhibits the reaction [the compound results in decreased expression of ANGPTL4 mRNA] (PMID 28655636)
- [Air Pollutants results in increased abundance of the compound analog] which results in increased expression of ANGPTL4 mRNA (PMID 38156290)
- [Air Pollutants results in increased abundance of the compound] which results in increased expression of ANGPTL4 mRNA (PMID 38156290)
- [[Gasoline co-treated with Ethanol] results in increased abundance of [the compound co-treated with Polycyclic Aromatic Hydrocarbons]] which results in increased expression of ANGPTL4 mRNA (PMID 29432896)
- [[Gasoline co-treated with isobutyl alcohol] results in increased abundance of [the compound co-treated with Polycyclic Aromatic Hydrocarbons]] which results in increased expression of ANGPTL4 mRNA (PMID 29432896)
- [Air Pollutants results in increased abundance of the compound] which results in decreased expression of ANGPTL7 mRNA (PMID 38200189)
- [Air Pollutants results in increased abundance of the compound analog] which results in decreased expression of ANK3 mRNA (PMID 38156290)
- [Air Pollutants results in increased abundance of the compound] which results in decreased expression of ANK3 mRNA (PMID 38156290)
- [Air Pollutants results in increased abundance of the compound] which affects the expression of ANKHD1 mRNA (PMID 27903268)
- [Air Pollutants results in increased abundance of the compound] which results in increased expression of ANKHD1 mRNA (PMID 38156290)
- [Air Pollutants results in increased abundance of the compound] which results in decreased expression of ANKIB1 mRNA (PMID 37586242)
- [Air Pollutants results in increased abundance of the compound] which results in increased expression of ANKLE1 mRNA (PMID 37586242)
- [Air Pollutants results in increased abundance of the compound] which results in increased expression of ANKMY1 mRNA (PMID 38156290)
- [Air Pollutants results in increased abundance of the compound] which results in decreased expression of ANKMY2 mRNA (PMID 37586242)
- [Air Pollutants results in increased abundance of the compound] which results in decreased expression of ANKRA2 mRNA (PMID 37586242)
- [Air Pollutants results in increased abundance of the compound] which results in increased expression of ANKRA2 mRNA (PMID 38156290)
- 2-methyl-2H-pyrazole-3-carboxylic acid (2-methyl-4-o-tolylazophenyl)amide inhibits the reaction [the compound results in decreased expression of ANKRD1 mRNA] (PMID 28655636)
- [Air Pollutants results in increased abundance of the compound analog] which results in decreased expression of ANKRD1 mRNA (PMID 38156290)
- [Air Pollutants results in increased abundance of the compound] which results in decreased expression of ANKRD1 mRNA (PMID 32487172, 38156290)
- [Vehicle Emissions results in increased abundance of the compound] which results in decreased expression of ANKRD1 mRNA (PMID 38156290)
- [Air Pollutants results in increased abundance of the compound] which results in increased expression of ANKRD10 mRNA (PMID 35653832)
- [Air Pollutants results in increased abundance of the compound] which affects the expression of ANKRD11 mRNA (PMID 27903268)
- [Air Pollutants results in increased abundance of the compound] which results in decreased expression of ANKRD12 mRNA (PMID 37586242)
- [Air Pollutants results in increased abundance of the compound] which results in decreased expression of ANKRD13C mRNA (PMID 37586242)
- [Air Pollutants results in increased abundance of the compound] which results in increased expression of ANKRD18B mRNA (PMID 37586242)
- [Air Pollutants results in increased abundance of the compound analog] which results in decreased expression of ANKRD2 mRNA (PMID 38156290)
- [Air Pollutants results in increased abundance of the compound] which results in decreased expression of ANKRD2 mRNA (PMID 38156290)
- [Air Pollutants results in increased abundance of the compound] which results in increased expression of ANKRD20A12P mRNA (PMID 37586242)
- [Air Pollutants results in increased abundance of the compound] which results in decreased expression of ANKRD22 mRNA (PMID 38156290)
- [Vehicle Emissions results in increased abundance of the compound] which results in increased expression of ANKRD26 mRNA (PMID 36877189)
- [Air Pollutants results in increased abundance of the compound] which results in decreased expression of ANKRD27 mRNA (PMID 37586242)
- [Air Pollutants results in increased abundance of the compound] which results in decreased expression of ANKRD28 mRNA (PMID 37586242)
- [Air Pollutants results in increased abundance of the compound] which results in decreased expression of ANKRD30B mRNA (PMID 38156290)
- [Vehicle Emissions results in increased abundance of the compound] which results in increased expression of ANKRD35 mRNA (PMID 36877189)
- [Vehicle Emissions results in increased abundance of the compound] which results in increased expression of ANKRD36 mRNA (PMID 36877189)
- [Air Pollutants results in increased abundance of the compound] which results in increased expression of ANKRD36BP2 mRNA (PMID 37586242)
- [Air Pollutants results in increased abundance of the compound] which results in increased expression of ANKRD44-IT1 mRNA (PMID 37586242)
- [Air Pollutants results in increased abundance of the compound] which affects the methylation of ANKRD45 gene (PMID 29935799)
- [Air Pollutants results in increased abundance of the compound] which results in increased expression of ANKRD49 mRNA (PMID 35653832)
- [Air Pollutants results in increased abundance of the compound analog] which results in decreased expression of ANKRD65 mRNA (PMID 38156290)
- [Air Pollutants results in increased abundance of the compound] which results in decreased expression of ANKRD65 mRNA (PMID 38156290)
- [Vehicle Emissions results in increased abundance of the compound] which results in decreased expression of ANKZF1 mRNA (PMID 36877189)
- [Air Pollutants results in increased abundance of the compound] which results in decreased expression of ANLN mRNA (PMID 37586242, 38156290)
- [Air Pollutants results in increased abundance of the compound] which results in increased expression of ANO1 mRNA (PMID 37586242)
- [Vehicle Emissions results in increased abundance of the compound] which results in increased expression of ANO6 mRNA (PMID 36877189)
- [Air Pollutants results in increased abundance of the compound] which results in decreased expression of ANO7 mRNA (PMID 38156290)
- [Air Pollutants results in increased abundance of the compound] which results in increased expression of ANO8 mRNA (PMID 37586242)
- [Vehicle Emissions results in increased abundance of the compound] which results in decreased expression of ANO8 mRNA (PMID 36877189)
- [Air Pollutants results in increased abundance of the compound] which results in increased expression of ANP32A-IT1 mRNA (PMID 37586242)
- [Air Pollutants results in increased abundance of the compound] which results in decreased expression of ANP32B mRNA (PMID 37586242)
- [Air Pollutants results in increased abundance of the compound] which results in decreased expression of ANP32E mRNA (PMID 37586242)
- [Vehicle Emissions results in increased abundance of the compound] which affects the expression of ANP32E mRNA (PMID 36877189)
- [Air Pollutants results in increased abundance of the compound analog] which results in decreased expression of ANPEP mRNA (PMID 38156290)
- [Air Pollutants results in increased abundance of the compound] which results in decreased expression of ANPEP mRNA (PMID 38156290)
- [Air Pollutants results in increased abundance of the compound analog] which results in decreased expression of ANTKMT mRNA (PMID 38156290)
- [Air Pollutants results in increased abundance of the compound] which results in decreased expression of ANTKMT mRNA (PMID 38156290)
- [Air Pollutants results in increased abundance of the compound analog] which results in increased expression of ANTXR2 mRNA (PMID 38156290)
- [Air Pollutants results in increased abundance of the compound] which results in decreased expression of ANTXR2 mRNA (PMID 37586242)
- [Air Pollutants results in increased abundance of the compound] which results in increased expression of ANTXR2 mRNA (PMID 38156290)
- [[Gasoline co-treated with isobutyl alcohol] results in increased abundance of [the compound co-treated with Polycyclic Aromatic Hydrocarbons]] which results in decreased expression of ANXA11 mRNA (PMID 29432896)
- [Air Pollutants results in increased abundance of the compound] which results in decreased expression of ANXA2 mRNA (PMID 38156290)
- [[Gasoline co-treated with isobutyl alcohol] results in increased abundance of [the compound co-treated with Polycyclic Aromatic Hydrocarbons]] which results in decreased expression of ANXA2 mRNA (PMID 29432896)
- [Air Pollutants results in increased abundance of the compound] which results in decreased expression of ANXA2P2 mRNA (PMID 37586242)
- [[Gasoline co-treated with 1-Butanol] results in increased abundance of [the compound co-treated with Polycyclic Aromatic Hydrocarbons]] which results in decreased expression of ANXA2P3 mRNA (PMID 29432896)
- [Gasoline results in increased abundance of [the compound co-treated with Polycyclic Aromatic Hydrocarbons]] which results in decreased expression of ANXA2P3 mRNA (PMID 29432896)
- [Air Pollutants results in increased abundance of the compound analog] which results in decreased expression of ANXA2R mRNA (PMID 38156290)
- [Air Pollutants results in increased abundance of the compound] which results in decreased expression of ANXA2R mRNA (PMID 38156290)
- [Air Pollutants results in increased abundance of the compound] which results in decreased expression of ANXA3 mRNA (PMID 37586242)
- [Air Pollutants results in increased abundance of the compound] which results in decreased expression of ANXA4 mRNA (PMID 37586242)
- [Air Pollutants results in increased abundance of the compound] which results in decreased expression of ANXA5 mRNA (PMID 37586242)
- [Air Pollutants results in increased abundance of the compound analog] which results in decreased expression of ANXA6 mRNA (PMID 38156290)
- [Air Pollutants results in increased abundance of the compound] which results in decreased expression of ANXA6 mRNA (PMID 38156290)
- 2-methyl-2H-pyrazole-3-carboxylic acid (2-methyl-4-o-tolylazophenyl)amide inhibits the reaction [the compound results in increased expression of ANXA7 mRNA] (PMID 28655636)
- [Air Pollutants results in increased abundance of the compound] which results in decreased expression of ANXA7 mRNA (PMID 37586242)
- [Air Pollutants results in increased abundance of the compound analog] which results in decreased expression of ANXA8 mRNA (PMID 38156290)
- [Air Pollutants results in increased abundance of the compound] which results in decreased expression of ANXA8 mRNA (PMID 38156290)
- [[Gasoline co-treated with 1-Butanol] results in increased abundance of [the compound co-treated with Polycyclic Aromatic Hydrocarbons]] which results in increased expression of ANXA8 mRNA (PMID 29432896)
- [[Gasoline co-treated with Ethanol] results in increased abundance of [the compound co-treated with Polycyclic Aromatic Hydrocarbons]] which results in increased expression of ANXA8 mRNA (PMID 29432896)
- [[Gasoline co-treated with isobutyl alcohol] results in increased abundance of [the compound co-treated with Polycyclic Aromatic Hydrocarbons]] which results in increased expression of ANXA8 mRNA (PMID 29432896)
- [Gasoline results in increased abundance of [the compound co-treated with Polycyclic Aromatic Hydrocarbons]] which results in increased expression of ANXA8 mRNA (PMID 29432896)
- [Air Pollutants results in increased abundance of the compound] which results in decreased expression of ANXA8L1 mRNA (PMID 38156290)
- [Air Pollutants results in increased abundance of the compound] which results in increased expression of AOC1 mRNA (PMID 37586242)
- [Air Pollutants results in increased abundance of the compound] which results in increased expression of AOC2 mRNA (PMID 38156290)
- [Air Pollutants results in increased abundance of the compound analog] which results in decreased expression of AOPEP mRNA (PMID 38156290)
- [Air Pollutants results in increased abundance of the compound] which results in decreased expression of AOPEP mRNA (PMID 38156290)
- [[Gasoline co-treated with Ethanol] results in increased abundance of [the compound co-treated with Polycyclic Aromatic Hydrocarbons]] which results in decreased expression of AOX1 mRNA (PMID 29432896)
- [[Gasoline co-treated with isobutyl alcohol] results in increased abundance of [the compound co-treated with Polycyclic Aromatic Hydrocarbons]] which results in decreased expression of AOX1 mRNA (PMID 29432896)

Compound: Particulate Matter (MeSH D052638)
